L-proline biosynthesis in Streptococcus sanguinis (strain SK36)

Class: Amino-acid biosynthesis

Sub-pathway: L-glutamate 5-semialdehyde from L-glutamate
Step 1 of 2: Glutamate 5-kinase, gene proB (SSA_1072), UniProt A3CMT0, EC 2.7.2.11
  L-glutamate + ATP = L-glutamyl 5-phosphate + ADP [RHEA:14877]
  Location: Cytoplasm
  Function: Catalyzes the transfer of a phosphate group to glutamate to form L-glutamate 5-phosphate.
  Evidence for the pathway: by sequence model
Step 2 of 2: Gamma-glutamyl phosphate reductase, gene proA (SSA_1073), UniProt A3CMT1, EC 1.2.1.41
  L-glutamate 5-semialdehyde + phosphate + NADP(+) = L-glutamyl 5-phosphate + NADPH + H(+) [RHEA:19541]
  Location: Cytoplasm
  Evidence for the pathway: by sequence model
